SBML model, repository matthiaskoenig/sbmlutils: ThetaTonic.ode

XPP model
This model was converted from XPP ode format to SBML using sbmlutils-0.1.5a6.
# Theta neuron network with 50e and 20i cells with all-to-all # connectivity and tonic input to both the e- and i-cells # # Parameters par I_e=1, I_i=0 par gei=.4,gii=0.15,gee=0.1, gie=2 par tauz=50,gz=.2 par sige=0.5, sigi=.02 par taue=1, taui=3 # #ODEs for e-cells, i-cells and adaptation x[0..49]'=1-cos(x[j])+(1+cos(x[j]))*(I_e-gz*z[j]-gie*si+gee*se+sige*we[j]) z[0..49]'=sd(x[j])-z[j]/tauz y[0..19]'=1-cos(y[j])+(1+cos(y[j]))*(I_i-gii*si+gei*se+sigi*wi[j]) # Synapses se'=sum(0,49)of(sd(shift(x0,i')))/50-se/taue si'=sum(0,19)of(sd(shift(y0,i')))/20-si/taui global 1 x[0..49]-pi {x[j]=-pi} global 1 y[0..19]-pi {y[j]=-pi} # # Initial Conditions x[0..49](0)=ran(1)*2*pi-pi y[0..19](0)=ran(1)*2*pi-pi wiener we[0..49] wiener wi[0..19] sd(x)=exp(-b*(1-cos(x-2.5)))*b par b=100 aux swgt=.8*se+.2*si @ meth=euler, @ total=1400,trans=400,maxstor=1000000 @ dt=0.02,nOut=10 @ xp=t,yp=se,xlo=600,xhi=1200,ylo=0,yhi=.5 done
This file has been produced by sbmlutils.
Copyright © 2017 Matthias Koenig
Redistribution and use of any part of this model, with or without modification, are permitted provided that the following conditions are met:
Redistributions of this SBML file must retain the above copyright notice, this list of conditions and the following disclaimer.
Redistributions in a different form must reproduce the above copyright notice, this list of conditions and the following disclaimer in the documentation and/or other materials provided with the distribution.


Rules and equations
- d(se)/dt = 
- d(si)/dt = 
- (variable not named in the file) = exp((-b) * (1 - cos(x - 2.5))) * b
- swgt = 0.8 * se + 0.2 * si

Functions
- max(x, y) = {x if x > y; otherwise y}
- min(x, y) = {x if x < y; otherwise y}
- heav(x) = {0 if x < 0; 1 if x > 0}

Parameters
I_e = 1; I_i = 0; gei = 0.4; gii = 0.15; gee = 0.1; gie = 2; tauz = 50; gz = 0.2; sige = 0.5; sigi = 0.02; taue = 1; taui = 3
b = 100; se; si

Initial assignments
- None = ran(1) * 2 * pi - pi
- None = ran(1) * 2 * pi - pi